MNXR182407: ubiquinol-cytochrome c2 reductase

Reaction: ubiquinone-8 + 2 H(+) + 2 Cytochromes-C-Reduced = ubiquinol-8 + 2 an oxidized c-type cytochrome
Mass and charge balanced.
Compounds:
- ubiquinone-8 (MNXM1368798; chebi:61683), C49H74O4, charge 0, SMILES COC1=C(OC)C(=O)C(C/C=C(\C)CC/C=C(\C)CC/C=C(\C)CC/C=C(\C)CC/C=C(\C)CC/C=C(\C)CC/C=C(\C)CCC=C(C)C)=C(C)C1=O
- H(+) (MNXM1; mnx:PROTON), H, charge 1, SMILES [H+]
- Cytochromes-C-Reduced (MNXM537; seedM:cpd26785), C34H32FeN4O4S2*2, charge -2, SMILES [*]SC(C)C1=C(C)C2=CC3=C(C(C)S[*])C(C)=C4C=C5C(C)=C(CCC(=O)[O-])C6=[N+]5[Fe-2]5(N2C1=CC1=C(C)C(CCC(=O)[O-])=C([CH+]6)N15)N43
- ubiquinol-8 (MNXM191; chebi:61682), C49H76O4, charge 0, SMILES COC1=C(O)C(C)=C(C/C=C(\C)CC/C=C(\C)CC/C=C(\C)CC/C=C(\C)CC/C=C(\C)CC/C=C(\C)CC/C=C(\C)CCC=C(C)C)C(O)=C1OC
- an oxidized c-type cytochrome (MNXM230; metacycM:Cytochromes-C-Oxidized), C34H32FeN4O4S2*2, charge -1, SMILES [*]SC(C)C1=C(C)C2=CC3=C(C(C)S[*])C(C)=C4C=C5C(C)=C(CCC(=O)[O-])C6=[N+]5[Fe-]5(N7C(=CC1=[N+]25)C(C)=C(CCC(=O)[O-])C7=C6)N43
EC numbers: 1.10.2.2 (Transferred entry: 7.1.1.8)

The same reaction in each source database:
- ModelSEED rxn37580 (ubiquinol-cytochrome c2 reductase; 1.10.2.2-RXN.c.plantexp.Cytochromes-C-Oxidized_Cytochromes-C-Reduced_UBIQUINOL-8_UBIQUINONE-8; CoQH2-cytochrome c oxidoreductase; Cytochrome bc1 complex; QH2:cytochrome c oxidoreductase; coenzyme Q-cytochrome c reductase; coenzyme QH2-cytochrome c reductase; dihydrocoenzyme Q-cytochrome c reductase; electron transport complex III; reduced coenzyme Q-cytochrome c reductase; reduced ubiquinone-cytochrome c oxidoreductase; reduced ubiquinone-cytochrome c reductase, complex III (electron transport); ubihydroquinol:cytochrome c oxidoreductase; ubiquinol-cytochrome c oxidoreductase; ubiquinol-cytochrome c reductase, Rieske iron-sulfur polypeptide-like 1; ubiquinol-cytochrome c-2 oxidoreductase; ubiquinol-cytochrome c1 oxidoreductase; ubiquinol-cytochrome-c reductase; ubiquinone-cytochrome b-c1 oxidoreductase; ubiquinone-cytochrome c oxidoreductase; ubiquinone-cytochrome c reductase): 2 Cytochromes-C-Oxidized + ubiquinol(8) = 2 H+ + Ubiquinone-8 + 2 Cytochromes-C-Reduced
- ModelSEED rxn37582 (ubiquinol-cytochrome c2 reductase; 1.10.2.2-RXN.m.plantexp.Cytochromes-C-Oxidized_Cytochromes-C-Reduced_UBIQUINOL-8_UBIQUINONE-8; CoQH2-cytochrome c oxidoreductase; Cytochrome bc1 complex; QH2:cytochrome c oxidoreductase; coenzyme Q-cytochrome c reductase; coenzyme QH2-cytochrome c reductase; dihydrocoenzyme Q-cytochrome c reductase; electron transport complex III; reduced coenzyme Q-cytochrome c reductase; reduced ubiquinone-cytochrome c oxidoreductase; reduced ubiquinone-cytochrome c reductase, complex III (electron transport); ubihydroquinol:cytochrome c oxidoreductase; ubiquinol-cytochrome c oxidoreductase; ubiquinol-cytochrome c reductase, Rieske iron-sulfur polypeptide-like 1; ubiquinol-cytochrome c-2 oxidoreductase; ubiquinol-cytochrome c1 oxidoreductase; ubiquinol-cytochrome-c reductase; ubiquinone-cytochrome b-c1 oxidoreductase; ubiquinone-cytochrome c oxidoreductase; ubiquinone-cytochrome c reductase): 2 Cytochromes-C-Oxidized + ubiquinol(8) = 2 H+ + Ubiquinone-8 + 2 Cytochromes-C-Reduced
- ModelSEED rxn37650 (Cytochrome bc1 complex; 1.10.2.2-RXN.m.araexp.CPD-9956_Cytochromes-C-Oxidized_Cytochromes-C-Reduced_UBIQUINONE-8; CoQH2-cytochrome c oxidoreductase; QH2:cytochrome c oxidoreductase; coenzyme Q-cytochrome c reductase; coenzyme QH2-cytochrome c reductase; dihydrocoenzyme Q-cytochrome c reductase; electron transport complex III; reduced coenzyme Q-cytochrome c reductase; reduced ubiquinone-cytochrome c oxidoreductase; reduced ubiquinone-cytochrome c reductase, complex III (electron transport); ubihydroquinol:cytochrome c oxidoreductase; ubiquinol-cytochrome c oxidoreductase; ubiquinol-cytochrome c reductase, Rieske iron-sulfur polypeptide-like 1; ubiquinol-cytochrome c-2 oxidoreductase; ubiquinol-cytochrome c1 oxidoreductase; ubiquinol-cytochrome c2 reductase; ubiquinol-cytochrome-c reductase; ubiquinol:ferricytochrome-c oxidoreductase; ubiquinone-cytochrome b-c1 oxidoreductase; ubiquinone-cytochrome c oxidoreductase; ubiquinone-cytochrome c reductase): Ubiquinol-8 + 2 Cytochromes-C-Oxidized = 2 H+ + Ubiquinone-8 + 2 Cytochromes-C-Reduced
- ModelSEED rxn37875 (1.10.2.2-RXN.d.maizeexp.CPD-9956_Cytochromes-C-Oxidized_Cytochromes-C-Reduced_UBIQUINONE-8; CoQH2-cytochrome c oxidoreductase; Cytochrome bc1 complex; QH2:cytochrome c oxidoreductase; coenzyme Q-cytochrome c reductase; coenzyme QH2-cytochrome c reductase; dihydrocoenzyme Q-cytochrome c reductase; electron transport complex III; reduced coenzyme Q-cytochrome c reductase; reduced ubiquinone-cytochrome c oxidoreductase; reduced ubiquinone-cytochrome c reductase, complex III (electron transport); ubihydroquinol:cytochrome c oxidoreductase; ubiquinol-cytochrome c oxidoreductase; ubiquinol-cytochrome c reductase, Rieske iron-sulfur polypeptide-like 1; ubiquinol-cytochrome c-2 oxidoreductase; ubiquinol-cytochrome c1 oxidoreductase; ubiquinol-cytochrome c2 reductase; ubiquinol-cytochrome-c reductase; ubiquinol:ferricytochrome-c oxidoreductase; ubiquinone-cytochrome b-c1 oxidoreductase; ubiquinone-cytochrome c oxidoreductase; ubiquinone-cytochrome c reductase): Ubiquinol-8 + 2 Cytochromes-C-Oxidized = 2 H+ + Ubiquinone-8 + 2 Cytochromes-C-Reduced
- ModelSEED rxn37877 (1.10.2.2-RXN.e.maizeexp.CPD-9956_Cytochromes-C-Oxidized_Cytochromes-C-Reduced_UBIQUINONE-8; CoQH2-cytochrome c oxidoreductase; Cytochrome bc1 complex; QH2:cytochrome c oxidoreductase; coenzyme Q-cytochrome c reductase; coenzyme QH2-cytochrome c reductase; dihydrocoenzyme Q-cytochrome c reductase; electron transport complex III; reduced coenzyme Q-cytochrome c reductase; reduced ubiquinone-cytochrome c oxidoreductase; reduced ubiquinone-cytochrome c reductase, complex III (electron transport); ubihydroquinol:cytochrome c oxidoreductase; ubiquinol-cytochrome c oxidoreductase; ubiquinol-cytochrome c reductase, Rieske iron-sulfur polypeptide-like 1; ubiquinol-cytochrome c-2 oxidoreductase; ubiquinol-cytochrome c1 oxidoreductase; ubiquinol-cytochrome c2 reductase; ubiquinol-cytochrome-c reductase; ubiquinol:ferricytochrome-c oxidoreductase; ubiquinone-cytochrome b-c1 oxidoreductase; ubiquinone-cytochrome c oxidoreductase; ubiquinone-cytochrome c reductase): Ubiquinol-8 + 2 Cytochromes-C-Oxidized = 2 H+ + Ubiquinone-8 + 2 Cytochromes-C-Reduced
- ModelSEED rxn37879 (1.10.2.2-RXN.n.maizeexp.CPD-9956_Cytochromes-C-Oxidized_Cytochromes-C-Reduced_UBIQUINONE-8; CoQH2-cytochrome c oxidoreductase; Cytochrome bc1 complex; QH2:cytochrome c oxidoreductase; coenzyme Q-cytochrome c reductase; coenzyme QH2-cytochrome c reductase; dihydrocoenzyme Q-cytochrome c reductase; electron transport complex III; reduced coenzyme Q-cytochrome c reductase; reduced ubiquinone-cytochrome c oxidoreductase; reduced ubiquinone-cytochrome c reductase, complex III (electron transport); ubihydroquinol:cytochrome c oxidoreductase; ubiquinol-cytochrome c oxidoreductase; ubiquinol-cytochrome c reductase, Rieske iron-sulfur polypeptide-like 1; ubiquinol-cytochrome c-2 oxidoreductase; ubiquinol-cytochrome c1 oxidoreductase; ubiquinol-cytochrome c2 reductase; ubiquinol-cytochrome-c reductase; ubiquinol:ferricytochrome-c oxidoreductase; ubiquinone-cytochrome b-c1 oxidoreductase; ubiquinone-cytochrome c oxidoreductase; ubiquinone-cytochrome c reductase): Ubiquinol-8 + 2 Cytochromes-C-Oxidized = 2 H+ + Ubiquinone-8 + 2 Cytochromes-C-Reduced
- ModelSEED rxn38836 (ubiquinol-cytochrome c oxidoreductase; 1.10.2.2-RXN.c.poplarexp.CPD-9956_Cytochromes-C-Oxidized_Cytochromes-C-Reduced_UBIQUINONE-8; CoQH2-cytochrome c oxidoreductase; Cytochrome bc1 complex; QH2:cytochrome c oxidoreductase; coenzyme Q-cytochrome c reductase; coenzyme QH2-cytochrome c reductase; dihydrocoenzyme Q-cytochrome c reductase; electron transport complex III; reduced coenzyme Q-cytochrome c reductase; reduced ubiquinone-cytochrome c oxidoreductase; reduced ubiquinone-cytochrome c reductase, complex III (electron transport); ubihydroquinol:cytochrome c oxidoreductase; ubiquinol-cytochrome c reductase, Rieske iron-sulfur polypeptide-like 1; ubiquinol-cytochrome c-2 oxidoreductase; ubiquinol-cytochrome c1 oxidoreductase; ubiquinol-cytochrome c2 reductase; ubiquinol-cytochrome-c reductase; ubiquinol:ferricytochrome-c oxidoreductase; ubiquinone-cytochrome b-c1 oxidoreductase; ubiquinone-cytochrome c oxidoreductase; ubiquinone-cytochrome c reductase): Ubiquinol-8 + 2 Cytochromes-C-Oxidized = 2 H+ + Ubiquinone-8 + 2 Cytochromes-C-Reduced
